Curated chemical-gene interactions, Comparative Toxicogenomics Database
Organism: organism not stated

The compound results in increased expression of mRNA:
- DDIT3 (PMID 11360202)
- JUN (PMID 7796393)

The compound affects the expression of protein:
- SOD1, SOD2 (PMID 16356492)

Effects on cell and tissue processes:
- the compound analog results in increased reactive oxygen species biosynthetic process, in Mitochondria (PMID 15607050)
- the compound results in increased reactive oxygen species biosynthetic process (PMID 16356492)
- [the compound results in increased reactive oxygen species biosynthetic process] which results in decreased abundance of Vitamin E (PMID 16356492)
- the compound results in increased superoxide dismutase activity (PMID 16356492)

Compound: Asbestos, Crocidolite (MeSH D017638)
